A KEGG ortholog group

Functional classification
KEGG Orthology (KO) > Brite Hierarchies > Protein families: genetic information processing > Transfer RNA biogenesis
KEGG Orthology (KO) > Brite Hierarchies > Protein families: genetic information processing > Mitochondrial biogenesis
Enzymes > 5. Isomerases > 5.4  Intramolecular transferases > 5.4.99  Transferring other groups > 5.4.99.44  this ortholog
Transfer RNA biogenesis > Eukaryotic type > tRNA modification factors > Psudouridine synthases
Mitochondrial biogenesis > Mitochondrial DNA transcription, translation, and replication factors > Mitochondrial transcription and translation factors > Other mitochondrial DNA transcription and translation factors

This ortholog is mitochondrial tRNA pseudouridine27/28 synthase.
KEGG ortholog K15452
Symbol: PUS2
EC: 5.4.99.44

Genes in model organisms
Saccharomyces cerevisiae (budding yeast): PUS2

Cross-references
COG: COG0101
GO: 0009982

References
Behm-Ansmant I et al. The Saccharomyces cerevisiae Pus2 protein encoded by YGL063w ORF is a mitochondrial tRNA:Psi27/28-synthase. RNA 13:1641-7 (2007) doi:10.1261/rna.605607
